EC 3.2.1.38: beta-D-fucosidase (BRENDA) (part 2 of 2)
Reaction: colanic acid + H2O = beta-D-fucopyranose + 6-O-AcGlcbeta(1-4)[6-O-pyruvylGalbeta(1-4)GlcAbeta(1-3)Galbeta(1-3)]Fucbeta(1-4)Fucbeta-R

Holmes, M.L.; Scopes, R.K.; Moritz, R.L.; Simpson, R.J.; Englert, C.; Pfeifer, F.; Dyall-Smith, M.L. Purification and analysis of an extremely halophilic beta-galactosidase from Haloferax alicantei (1997), Biochim. Biophys. Acta, 1337, 276-286.
Organisms: Haloferax lucentense, Haloferax lucentense DSM 14919
Protein: bgaH (P94804) [Haloferax lucentense, Haloferax lucentense DSM 14919]
Substrates and products: 2-nitrophenyl beta-D-galactoside + H2O -> 2-nitrophenol + beta-D-galactose (the enzyme also shows beta-fucosidase activity) [Haloferax lucentense, Haloferax lucentense DSM 14919]; 4-nitrophenyl beta-D-fucopyranoside + H2O -> 4-nitrophenol + beta-D-fucose (43% relative to 2-nitrophenyl-beta-D-galactoside hydrolysis) [Haloferax lucentense, Haloferax lucentense DSM 14919]; lactulose + H2O -> D-galactose + D-fructose (the enzyme also shows beta-fucosidase activity) [Haloferax lucentense, Haloferax lucentense DSM 14919]; no beta-glucosidase, beta-arabinosidase or beta-xylosidase activity can be detected [Haloferax lucentense, Haloferax lucentense DSM 14919]
Metals and ions: KCl (the activity of the enzyme in 2.5 M and 4 M KCl relative to 4 M NaCl is 34% and 40%, respectively) [Haloferax lucentense]; NaCl (optimally active at 4 M NaCl) [Haloferax lucentense]
Inhibitors (-): Cu2+ (1 mM) [Haloferax lucentense]; EDTA (5-20 mM) [Haloferax lucentense]; glycerol (interferes with enzyme activity) [Haloferax lucentense]; loss in activity if dithiothreitol or 2-mercaptoethanol is omitted from buffers although this effect appears to be reversible, indicating the presence of an active thiol in the enzyme [Haloferax lucentense]; Zn2+ (1 mM) [Haloferax lucentense]
KM: 0.87 mM for 2-nitrophenyl beta-D-galactoside (pH 7.2, 22°C, the enzyme also shows beta-fucosidase activity) [Haloferax lucentense]
Specific activity: 42 µmol/min/mg (substrate: 2-nitrophenyl beta-D-galactosidepH 7.2, 22°C, the enzyme also shows beta-fucosidase activity) [Haloferax lucentense]
Variants: an overproducing mutant is isolated by UV mutagenesis and screening on agar plates containing X-Gal substrate. Cytoplasmic extracts of the mutant contain 25fold higher enzyme levels than the parent [Haloferax lucentense]
Subunits: dimer (2 * 78000, SDS-PAGE) [Haloferax lucentense]
Molecular weight: 78000 Da (2 * 78000, SDS-PAGE) [Haloferax lucentense]; 180000 Da (gel filtration) [Haloferax lucentense]
pH optimum: 7.2 (assay at) [Haloferax lucentense]
Temperature optimum: 22 °C (assay at room temperature) [Haloferax lucentense]
Thermal stability: 22 °C (stable in 3 M NaCl for several days at room temperature) [Haloferax lucentense]
Stability: activity is irreversibly lost within min in low salt buffers, below 0.5 M [Haloferax lucentense]
Storage: -20°C, 50% loss of activity when stored overnight [Haloferax lucentense]; 4°C, 18% loss of activity when stored overnight [Haloferax lucentense]
Organic solvents: Glycerol (20% v/v, stabilizes the enzyme in buffers with no salt) [Haloferax lucentense]; sorbitol (30% v/v, stabilizes the enzyme in buffers with no salt. The enzyme is stable in 30% sorbitol for at least four months at -20°C, but at room temperature approximately 20% of specific activity is lost after 48 h) [Haloferax lucentense]

Suzuki, H.; Okazaki, F.; Kondo, A.; Yoshida, K. Genome mining and motif modifications of glycoside hydrolase family 1 members encoded by Geobacillus kaustophilus HTA426 provide thermostable 6-phospho-beta-glycosidase and beta-fucosidase (2013), Appl. Microbiol. Biotechnol., 97, 2929-2938.
Organisms: Geobacillus kaustophilus
Substrates and products: 4-nitrophenyl beta-D-fucopyranoside + H2O -> 4-nitrophenol + beta-D-fucopyranose
pH optimum: 5-6
pH range: 4-9
Cloning: expressed in Escherichia coli BL21(DE3) cells
Names used: beta-fucosidase; M8 mutant of glycoside hydrolase GK3214 (the DG motif of GK3214 is substituted with that of Paenibacillus polymyxa beta-glucosidase BglA)

Wierzbicka-Wos, A.; Bartasun, P.; Cieslinski, H.; Kur, J. Cloning and characterization of a novel cold-active glycoside hydrolase family 1 enzyme with beta-glucosidase, beta-fucosidase and beta-galactosidase activities (2013), BMC Biotechnol., 13, 22.
Organisms: Shewanella sp.
Substrates and products: 2-nitrophenyl beta-D-galactopyranoside + H2O -> 2-nitrophenol + beta-D-galactopyranose (100% activity); 4-nitrophenyl beta-D-cellobioside + H2O -> 4-nitrophenol + beta-D-cellobiose (59% activity compared to 2-nitrophenyl beta-D-galactopyranoside); 4-nitrophenyl beta-D-fucopyranoside + H2O -> 4-nitrophenol + beta-D-fucopyranose (133% activity compared to 2-nitrophenyl beta-D-galactopyranoside); 4-nitrophenyl beta-D-galactopyranoside + H2O -> 4-nitrophenol + beta-D-galactopyranose (82% activity compared to 2-nitrophenyl beta-D-galactopyranoside); 4-nitrophenyl beta-D-glucopyranoside + H2O -> 4-nitrophenol + D-glucopyranose (130% activity compared to 2-nitrophenyl beta-D-galactopyranoside); 4-nitrophenyl beta-D-xylopyranoside + H2O -> 4-nitrophenol + beta-D-xylopyranose (4% activity compared to 2-nitrophenyl beta-D-galactopyranoside); revealed the highest relative enzymatic activity against cellobiose (100%; beta-1->4 bond), compared with its relative activities against lactose (47%; beta-1->4 bond), sophorose (44%, beta-1->2 bond), and gentiobiose (7%, beta1->6 bond); no activity with 4-nitrophenyl beta-D-galacturonide, 4-nitrophenyl beta-L-arabinopyranoside, 4-nitrophenyl beta-D-mannopyranoside, 4-nitrophenyl beta-D-glucuronide, and 4-nitrophenyl alpha-D-galactopyranoside
Subunits: x * 50000, SDS-PAGE
Molecular weight: 50000 Da (x * 50000, SDS-PAGE)
Cloning: expressed in Escherichia coli LMG194 cells
Names used: beta-fucosidase; BglMKg

Matsuzawa, T.; Yaoi, K. Screening, identification, and characterization of a novel saccharide-stimulated beta-glycosidase from a soil metagenomic library (2017), Appl. Microbiol. Biotechnol., 101, 633-646 .
Organisms: uncultured microorganism
Protein: A0A1E1FFN6
Substrates and products: 4-nitrophenyl alpha-D-glucopyranoside + H2O -> 4-nitrophenol + alpha-D-glucopyranose (7.4% of the activity with 4-nitrophenyl beta-D-galactopyranoside); 4-nitrophenyl beta-D-fucopyranoside + H2O -> 4-nitrophenol + beta-D-fucopyranose (75% of the activity with 4-nitrophenyl beta-D-galactopyranoside); 4-nitrophenyl beta-D-galactopyranoside + H2O -> 4-nitrophenol + beta-D-galactopyranose; 4-nitrophenyl beta-D-glucopyranoside + H2O -> 4-nitrophenol + beta-D-glucopyranose (71% of the activity with 4-nitrophenyl beta-D-galactopyranoside); 4-nitrophenyl beta-D-xylopyranoside + H2O -> 4-nitrophenol + beta-D-xylopyranose (11% of the activity with 4-nitrophenyl beta-D-galactopyranoside); cellobiose + H2O -> 2 beta-D-glucose; laminaribiose + H2O -> 2 beta-D-glucose; sophorose + H2O -> alpha-D-glucose + beta-D-glucose
KM: 0.47 mM for 4-nitrophenyl beta-D-fucopyranoside (pH 6.0, 60°C, without additive); 0.49 mM for 4-nitrophenyl beta-D-glucopyranoside (pH 6.0, 60°C, without additive); 0.65 mM for 4-nitrophenyl beta-D-fucopyranoside (pH 6.0, 60°C, additive: 250 mM D-galactose); 0.77 mM for 4-nitrophenyl beta-D-glucopyranoside (pH 6.0, 60°C, additive: 25 mM cellobiose); 0.83 mM for 4-nitrophenyl beta-D-glucopyranoside (pH 6.0, 60°C, additive: 250 mM D-galactose); 0.98 mM for 4-nitrophenyl beta-D-fucopyranoside (pH 6.0, 60°C, additive: 25 mM cellobiose); 1.3 mM for 4-nitrophenyl beta-D-fucopyranoside (pH 6.0, 60°C, additive: 250 mM D-xylose); 2.22 mM for 4-nitrophenyl beta-D-glucopyranoside (pH 6.0, 60°C, additive: 250 mM D-xylose); 2.43 mM for 4-nitrophenyl beta-D-glucopyranoside (pH 6.0, 60°C, additive: 250 mM D-glucose); 3.93 mM for 4-nitrophenyl beta-D-fucopyranoside (pH 6.0, 60°C, additive: 250 mM D-glucose); 6.18 mM for 4-nitrophenyl beta-D-galactopyranoside (pH 6.0, 60°C, additive: 250 mM D-galactose); 7.44 mM for 4-nitrophenyl beta-D-galactopyranoside (pH 6.0, 60°C, additive: 25 mM cellobiose); 7.65 mM for 4-nitrophenyl beta-D-galactopyranoside (pH 6.0, 60°C, without additive); 8.21 mM for 4-nitrophenyl beta-D-galactopyranoside (pH 6.0, 60°C, additive: 250 mM D-xylose); 13.3 mM for 4-nitrophenyl beta-D-galactopyranoside (pH 6.0, 60°C, additive: 250 mM D-glucose)
kcat: 31.2 s-1 for 4-nitrophenyl beta-D-glucopyranoside (pH 6.0, 60°C, without additive); 34.8 s-1 for 4-nitrophenyl beta-D-fucopyranoside (pH 6.0, 60°C, without additive); 91.1 s-1 for 4-nitrophenyl beta-D-glucopyranoside (pH 6.0, 60°C, additive: 25 mM cellobiose); 95.6 s-1 for 4-nitrophenyl beta-D-galactopyranoside (pH 6.0, 60°C, without additive); 108 s-1 for 4-nitrophenyl beta-D-glucopyranoside (pH 6.0, 60°C, additive: 250 mM D-galactose); 117 s-1 for 4-nitrophenyl beta-D-fucopyranoside (pH 6.0, 60°C, additive: 250 mM D-galactose); 128 s-1 for 4-nitrophenyl beta-D-galactopyranoside (pH 6.0, 60°C, additive: 250 mM D-galactose); 129 s-1 for 4-nitrophenyl beta-D-galactopyranoside (pH 6.0, 60°C, additive: 25 mM cellobiose); 142 s-1 for 4-nitrophenyl beta-D-fucopyranoside (pH 6.0, 60°C, additive: 25 mM cellobiose); 187 s-1 for 4-nitrophenyl beta-D-galactopyranoside (pH 6.0, 60°C, additive: 250 mM D-glucose); 197 s-1 for 4-nitrophenyl beta-D-galactopyranoside (pH 6.0, 60°C, additive: 250 mM D-xylose); 236 s-1 for 4-nitrophenyl beta-D-glucopyranoside (pH 6.0, 60°C, additive: 250 mM D-glucose); 286 s-1 for 4-nitrophenyl beta-D-glucopyranoside (pH 6.0, 60°C, additive: 250 mM D-xylose); 486 s-1 for 4-nitrophenyl beta-D-fucopyranoside (pH 6.0, 60°C, additive: 250 mM D-glucose); 600 s-1 for 4-nitrophenyl beta-D-fucopyranoside (pH 6.0, 60°C, additive: 250 mM D-xylose)
kcat/KM: 12.5 mM-1 s-1 for 4-nitrophenyl beta-D-galactopyranoside (pH 6.0, 60°C, without additive); 14 mM-1 s-1 for 4-nitrophenyl beta-D-galactopyranoside (pH 6.0, 60°C, additive: 250 mM D-glucose); 17.3 mM-1 s-1 for 4-nitrophenyl beta-D-galactopyranoside (pH 6.0, 60°C, additive: 25 mM cellobiose); 20.7 mM-1 s-1 for 4-nitrophenyl beta-D-galactopyranoside (pH 6.0, 60°C, additive: 250 mM D-galactose); 24 mM-1 s-1 for 4-nitrophenyl beta-D-galactopyranoside (pH 6.0, 60°C, additive: 250 mM D-xylose); 63.7 mM-1 s-1 for 4-nitrophenyl beta-D-glucopyranoside (pH 6.0, 60°C, without additive); 74.5 mM-1 s-1 for 4-nitrophenyl beta-D-fucopyranoside (pH 6.0, 60°C, without additive); 96.8 mM-1 s-1 for 4-nitrophenyl beta-D-glucopyranoside (pH 6.0, 60°C, additive: 250 mM D-glucose); 118 mM-1 s-1 for 4-nitrophenyl beta-D-glucopyranoside (pH 6.0, 60°C, additive: 25 mM cellobiose); 124 mM-1 s-1 for 4-nitrophenyl beta-D-fucopyranoside (pH 6.0, 60°C, additive: 250 mM D-glucose); 129 mM-1 s-1 for 4-nitrophenyl beta-D-glucopyranoside (pH 6.0, 60°C, additive: 250 mM D-galactose); 129 mM-1 s-1 for 4-nitrophenyl beta-D-glucopyranoside (pH 6.0, 60°C, additive: 250 mM D-xylose); 144 mM-1 s-1 for 4-nitrophenyl beta-D-fucopyranoside (pH 6.0, 60°C, additive: 25 mM cellobiose); 181 mM-1 s-1 for 4-nitrophenyl beta-D-fucopyranoside (pH 6.0, 60°C, additive: 250 mM D-galactose); 463 mM-1 s-1 for 4-nitrophenyl beta-D-fucopyranoside (pH 6.0, 60°C, additive: 250 mM D-xylose)
Specific activity: 2.68 µmol/min/mg (substrate: 4-nitrophenyl alpha-D-glucopyranoside, pH 6.0, 60°C); 4.15 µmol/min/mg (substrate: 4-nitrophenyl beta-D-xylopyranoside, pH 6.0, 60°C); 25.7 µmol/min/mg (substrate: 4-nitrophenyl beta-D-glucopyranoside, pH 6.0, 60°C); 27.2 µmol/min/mg (substrate: 4-nitrophenyl beta-D-fucopyranoside, pH 6.0, 60°C); 36.2 µmol/min/mg (substrate: 4-nitrophenyl beta-D-galactopyranoside, pH 6.0, 60°C)
Cloning: cloned into the pET-28b vector. His-tagged MeBglD2 is expressed in Escherichia coli BL21(DE3) cells
Application: biofuel production (the saccharification yield of rice straw using Trichoderma reesei cellulase is improved by the addition of MeBglD2. These results show that MeBglD2 can be used to improve plant biomass saccharification, because both substrates and products can activate its enzymatic activity)
Names used: MeBglD2 (beta-glucosidase/galactosidase/fucosidase activity, cf. 3.2.1.21 and 3.2.1.23)

Kar, B.; Verma, P.; Patel, G.K.; Sharma, A.K. Molecular cloning, characterization and in silico analysis of a thermostable beta-glucosidase enzyme from Putranjiva roxburghii with a significant activity for cellobiose (2017), Phytochemistry, 140, 151-165 .
Organisms: Putranjiva roxburghii
Protein: A0A023MIF8
Substrates and products: 4-nitrophenyl beta-D-fucopyranoside + H2O -> 4-nitrophenol + beta-D-fucopyranose (relative activity of 125% as compared to 4-nitrophenyl beta-D-glucopyranoside. Maximum hydrolytic activity for beta-D-fucopyranoside followed by beta-D-glucopyranoside and 4-nitrophenyl beta-D-galactopyranoside); 4-nitrophenyl beta-D-galactopyranoside + H2O -> 4-nitrophenol + beta-D-galactopyranose (maximum hydrolytic activity for beta-D-fucopyranoside followed by beta-D-glucopyranoside and 4-nitrophenyl beta-D-galactopyranoside); 4-nitrophenyl beta-D-glucopyranoside + H2O -> 4-nitrophenol + beta-D-glucopyranose (maximum hydrolytic activity for beta-D-fucopyranoside followed by beta-D-glucopyranoside and 4-nitrophenyl beta-D-galactopyranoside); cellobiose + H2O -> 2 beta-D-glucose
KM: 0.46 mM for 4-nitrophenyl beta-D-fucopyranoside (pH 4.6, 37°C, native enzyme); 0.51 mM for 4-nitrophenyl beta-D-fucopyranoside (pH 4.6, 37°C, recombinant enzyme); 0.53 mM for 4-nitrophenyl beta-D-glucopyranoside (pH 4.6, 37°C, native enzyme); 0.58 mM for 4-nitrophenyl beta-D-glucopyranoside (pH 4.6, 37°C, recombinant enzyme); 0.64 mM for 4-nitrophenyl beta-D-galactopyranoside (pH 4.6, 37°C, native enzyme); 0.68 mM for 4-nitrophenyl beta-D-galactopyranoside (pH 4.6, 37°C, recombinant enzyme); 0.81 mM for cellobiose (pH 4.6, 37°C, native enzyme); 0.87 mM for cellobiose (pH 4.6, 37°C, recombinant enzyme)
kcat/KM: 7.99 mM-1 s-1 for cellobiose (pH 4.6, 37°C, recombinant enzyme); 8.57 mM-1 s-1 for 4-nitrophenyl beta-D-galactopyranoside (pH 4.6, 37°C, recombinant enzyme); 10.1 mM-1 s-1 for cellobiose (pH 4.6, 37°C, native enzyme); 11.5 mM-1 s-1 for 4-nitrophenyl beta-D-galactopyranoside (pH 4.6, 37°C, native enzyme); 14.9 mM-1 s-1 for 4-nitrophenyl beta-D-fucopyranoside (pH 4.6, 37°C, recombinant enzyme); 17.9 mM-1 s-1 for 4-nitrophenyl beta-D-glucopyranoside (pH 4.6, 37°C, recombinant enzyme); 22.6 mM-1 s-1 for 4-nitrophenyl beta-D-glucopyranoside (pH 4.6, 37°C, native enzyme); 32.1 mM-1 s-1 for 4-nitrophenyl beta-D-fucopyranoside (pH 4.6, 37°C, native enzyme)
Function: physiological function (the enzyme may be involved in plant defence)
Variants: E173N (mutant enzyme shows no activity); E389N (mutant enzyme shows no activity); E446N (beta-fucosidase activity is 26.49% compared to wild-type activity, beta-glucosidase activity is 21.37% compared to wild-type activity, beta-galactosidase activity is 15.7% compared to wild-type activity); N172A (beta-fucosidase activity is 18.38% compared to wild-type activity, beta-glucosidase activity is 17.65% compared to wild-type activity, beta-galactosidase activity is 13.4% compared to wild-type activity)
pH optimum: 4.6 (native and recombinant enzyme, fucosidase activity)
pH stability: 4-8 (native and recombinant enzyme are stable over a broad pH range of 4.0-8.0 with maximum retention of their catalytic activity. However, activities decline quickly below pH 4.0)
Thermal stability: 25-65 °C (native and recombinant enzyme are stable); 70 °C (1 h, the native enzyme retains 67% of its activity while the recombinant enzyme preserves 35%)
Cloning: overexpression in Escherichia coli
Purification: a single step concanvalin A affinity chromatography for native PRGH1 improves the yield and reduced the purification time
Application: industry (potentially an important industrial enzyme due to the broad specificity, catalytic efficiency and thermostability)
Names used: PRGH1